# 4-aminobenzoate N-oxygenase
EC 1.14.99.68
Class: Oxidoreductases > Acting on paired donors, with incorporation or reduction of molecular oxygen > Miscellaneous
Systematic name: 4-aminobenzoate,acceptor:oxygen oxidoreductase (N-hydroxylating)
Also called: aurF (gene name)

Reaction:
- 4-aminobenzoate + reduced acceptor + 2 O2 = 4-nitrobenzoate + acceptor + 2 H2O

Reactions in KEGG:
- 4-Aminobenzoate + Reduced acceptor + 2 Oxygen <=> 4-Nitrobenzoate + Acceptor + 2 H2O (R12675)

Substrates:
- 4-aminobenzoate; reduced acceptor; O2

Products:
- 4-nitrobenzoate; acceptor; H2O

Comment:
- The enzyme, characterized from the bacterium Streptomyces thioluteus, catalyses an early step in the biosynthesis of the antibiotic aureothin. It contains a carboxylate-bridged binuclear non-heme iron cluster. The native electron donor has not been identified, but is likely an iron-sulfur protein. The reaction mechanism involves formation of an extremely stable peroxo intermediate that catalyses three two-electron oxidations via a hydroxylamine and dihydroxylamine intermediates. cf. EC 1.14.99.67, N-[1-(4-aminophenyl)-1,3-dihydroxypropan-2-yl]-2,2-dichloroacetamide N-oxygenase.

Orthologs:
- 4-aminobenzoate N-oxygenase (aurF, K24705)

History:
- EC 1.14.99.68 created 2020

References:
- He J and Hertweck C. Biosynthetic origin of the rare nitroaryl moiety of the polyketide antibiotic aureothin: involvement of an unprecedented N-oxygenase. J Am Chem Soc 126:3694-5 (2004) PMID:15038705
- Lee J and Zhao H. Mechanistic studies on the conversion of arylamines into arylnitro compounds by aminopyrrolnitrin oxygenase: identification of intermediates and kinetic studies. Angew Chem Int Ed Engl 45:622-5 (2006) PMID:16342311
- Zocher G et al. Structure and action of the N-oxygenase AurF from Streptomyces thioluteus. J Mol Biol 373:65-74 (2007) PMID:17765264
- Choi YS et al. In vitro reconstitution and crystal structure of p-aminobenzoate N-oxygenase (AurF) involved in aureothin biosynthesis. Proc Natl Acad Sci U S A 105:6858-63 (2008) PMID:18458342
- Korboukh VK et al. A long-lived, substrate-hydroxylating peroxodiiron(III/III) intermediate in the amine oxygenase, AurF, from Streptomyces thioluteus. J Am Chem Soc 131:13608-9 (2009) PMID:19731912
- Li N et al. Four-electron oxidation of p-hydroxylaminobenzoate to p-nitrobenzoate by a peroxodiferric complex in AurF from Streptomyces thioluteus. Proc Natl Acad Sci U S A 107:15722-7 (2010) PMID:20798054
